A drug

Properties
* Formula: C24H25ClFN5O2
* Exact mass: 469.1681
* Mol weight: 469.94

Efficacy
* Antineoplastic, Receptor tyrosine kinase inhibitor

Targets
* EGFR
* ERBB2 (HER2, CD340)
* ERBB4 (HER4)

Pathways of the targets
* ErbB signaling pathway (hsa04012)
* Calcium signaling pathway (hsa04020)

Interactions
* CYP inhibition: CYP2D6

Class
* Antineoplastic
* DG01918  Tyrosine kinase inhibitor
* DG01917  Receptor tyrosine kinase inhibitor
* DG03162  EGFR inhibitor
* Metabolizing enzyme inhibitor
* DG01645  CYP2D6 inhibitor

Name of this drug: Dacomitinib (INN)
KEGG drug D09883

Classification
* Anatomical Therapeutic Chemical (ATC) classification > L ANTINEOPLASTIC AND IMMUNOMODULATING AGENTS > L01 ANTINEOPLASTIC AGENTS > L01E PROTEIN KINASE INHIBITORS > L01EB Epidermal growth factor receptor (EGFR) tyrosine kinase inhibitors > L01EB07 Dacomitinib
* Drug groups > Antineoplastic > DG01918  Tyrosine kinase inhibitor > DG01917  Receptor tyrosine kinase inhibitor > DG03162  EGFR inhibitor > DG01793  Dacomitinib
* Drug groups > Metabolizing enzyme inhibitor > DG01645  CYP2D6 inhibitor > DG01793  Dacomitinib
* Target-based classification of drugs > Protein kinases > Receptor tyrosine kinases (RTK) > EGFR family > EGFR
* Target-based classification of drugs > Protein kinases > Receptor tyrosine kinases (RTK) > EGFR family > ERBB2 (HER2, CD340)
* Target-based classification of drugs > Protein kinases > Receptor tyrosine kinases (RTK) > EGFR family > ERBB4 (HER4)
* Drug metabolizing enzymes and transporters [br08309.html] > Drug metabolizing enzymes

Comment
* ATC code: L01EB07
* Chemical structure group: DG01793
* Product (DG01793): D10514<JP/US>

Cross-references
* CAS: 1110813-31-4
* PubChem: 135626635
* ChEBI: 132268
* PDB-CCD: 1C9[PDBj]
* LigandBox: D09883
